bis(5'-nucleosidyl)-tetraphosphatase
KEGG ortholog K26955
Symbol: NUDT25, NUDX25
EC: 3.6.1.17

Reactions catalysed:
P1,P4-Bis(5'-adenosyl)tetraphosphate + H2O <=> ATP + AMP (R00184)
P1,P4-Bis(5'-uridyl) tetraphosphate + H2O <=> UTP + UMP (R00969)
P1,P4-Bis(5'-guanosyl) tetraphosphate + H2O <=> GTP + GMP (R01232)
P1,P4-Bis(5'-xanthosyl) tetraphosphate + H2O <=> XTP + Xanthosine 5'-phosphate (R02805)

Pathways:
Purine metabolism (map00230)
Pyrimidine metabolism (map00240)

Functional classification:
Enzymes > 3. Hydrolases > 3.6  Acting on acid anhydrides > 3.6.1  In phosphorus-containing anhydrides > 3.6.1.17  bis(5'-nucleosyl)-tetraphosphatase (asymmetrical)

Genes in model organisms:
Arabidopsis thaliana (thale cress): NUDX25

Cross-references:
GO: 0004081

References:
Szurmak B et al. A diadenosine 5',5''-P1P4 tetraphosphate (Ap4A) hydrolase from Arabidopsis thaliana that is activated preferentially by Mn2+ ions. Acta Biochim Pol 55:151-60 (2008)
